Pathway figure: POLR2L function in TGFB, WNT and PI3K/AKT signaling pathways
Paper: Emerging roles of POLR2L of RNA polymerase II dynamics and disease mechanisms (Review). Beomwoo Lee, et al. Mol Med Rep. 2026 Jun;33(6). PMC13082827, F4
Candidate Homo sapiens genes, from OCR of the figure and alias matching: SMAD2, SMAD3, POLR2L, GSK3B

Caption: POLR2L function in TGF-β, WNT and PI3K/AKT signaling pathways. POLR2L enhances cell survival and metabolism through the PI3K/AKT pathway and facilitates the transcription of target genes in the nucleus by promoting Smad2/3 phosphorylation via the TGF-β pathway. Additionally, POLR2L contributes to the activation of β-catenin through the WNT pathway, thereby increasing EMT, a process also influenced by TGF-β signaling. By promoting ETM through these pathways, POLR2L plays a significant role in enhancing cancer proliferation, metastasis, invasion and drug resistance. EMT, epithelial-mesenchymal transition; POLR2L, RNA polymerase II, I and III subunit L
